KDM1B (lysine (K)-specific demethylase 1B)
Signalling relations curated in SPIKE. Organism: Homo sapiens.

Downstream: KDM1B activates (+) the regulation of H3K4-unmet by H3K4-met by demethylation, acting on H3K4-met [Karytinos 2009, PMID 19407342]
Downstream: KDM1B inhibits (-) H3 by demethylation, acting on H3C7 [Karytinos 2009, PMID 19407342]